Pathway figure: Metabolic pathways regulating the development and non-genomic heritable traits of germ cells
Paper: Metabolic pathways regulating the development and non-genomic heritable traits of germ cells. Yasuhisa MATSUI, et al. J Reprod Dev. 2022 Apr;68(2):96-103. PMC8979796, F3

Caption: Oogenesis and metabolic pathways with regulatory functions in mice. TCA, tricarboxylic acid; FAO, fatty acid oxidation; PPP, pentose phosphate pathway; PUFAs, polyunsaturated fatty acids; SGOC, serine-glycine-one carbon pathway; GVBD, germinal vesicle breakdown.
